Transsulfuration pathway for homocysteine degradation and cysteine synthesis
Dealing with methionine/homocysteine sulfur: cysteine metabolism to taurine and inorganic sulfur. Martha H. Stipanuk, et al. J Inherit Metab Dis. ;34(1):17-32. PMC2901774, F1
